Compound: CMP-pseudaminic acid
KEGG compound C20083
Also called: CMP-Pse5Ac7Ac

[Properties]
Formula: C22H34N5O15P
Exact mass: 639.1789
Mol weight: 639.50

[Reactions]
Pseudaminic acid + CTP <=> CMP-pseudaminic acid + Diphosphate (R09843, EC 2.7.7.81)

[Pathways]
O-Antigen nucleotide sugar biosynthesis (map00541)
Metabolic pathways (map01100)
Biosynthesis of nucleotide sugars (map01250)

[Modules]
CMP-Pse5Ac7Ac biosynthesis, UDP-GlcNAc => CMP-Pse5Ac7Ac (M01007)

[Classification]
Nucleotide sugars [br08020.html] > Monosaccharides vs nucleotides

[Cross-references]
PubChem: 135626543
